7,8-dihydroneopterin triphosphate biosynthesis in Magnetococcus marinus (strain ATCC BAA-1437 / JCM 17883 / MC-1)

Class: Cofactor biosynthesis

Sub-pathway: 7,8-dihydroneopterin triphosphate from GTP
Step 1 of 1: GTP cyclohydrolase FolE2, gene folE2 (Mmc1_1766), UniProt A0L8I1, EC 3.5.4.16
  GTP + H2O = 7,8-dihydroneopterin 3'-triphosphate + formate + H(+) [RHEA:17473]
  Function: Converts GTP to 7,8-dihydroneopterin triphosphate.
  Evidence for the pathway: by sequence model
